MNXR99314: Beta oxidation of long chain fatty acid

Reaction: NADH + acetyl-CoA + hexadecanoyl-CoA + H(+) + H2O2 = octadecanoyl-CoA + CoA + O2 + NAD(+) + H2O
Mass and charge balanced.

The same reaction in each source database:
- BiGG FAOXC180x (Beta oxidation of long chain fatty acid): Acetyl-CoA + Hydrogen peroxide + H+ + Nicotinamide adenine dinucleotide - reduced + Palmitoyl-CoA (n-C16:0CoA) = Coenzyme A + H2O H2O + Nicotinamide adenine dinucleotide + O2 O2 + Stearoyl-CoA (n-C18:0CoA)
- VMH FAOXC180x: Nicotinamide adenine dinucleotide + Coenzyme A + O2 + Water + Stearoyl-CoA (n-C18:0CoA) => h + Nicotinamide adenine dinucleotide - reduced + Acetyl-CoA + Palmitoyl-CoA (n-C16:0CoA) + Hydrogen peroxide
